Kinetic measurements of one enzymatic reaction
Homo sapiens: Carboxylic ester hydrolases (EC 3.1.1), AADACL3 (Q5VUY0). Source: A novel polymorphic allele of human arylacetamide deacetylase leads to decreased enzyme activity (PMID 22415931).
  - forward direction; rate law Michaelis-Menten; recombinant; pH 7.4, 37 °C; concentration(Flutamide) 2.5e-05 to 0.00075 M, Km(Flutamide) 0.000124 ± 9.31e-06 M, Vmax 4.35e-12 ± 2.333e-14 mol/s
Homo sapiens: Carboxylic ester hydrolases (EC 3.1.1), AADACL2 (Q6P093). Source: A novel polymorphic allele of human arylacetamide deacetylase leads to decreased enzyme activity (PMID 22415931).
  - forward direction; rate law Michaelis-Menten; recombinant; pH 7.4, 37 °C; Vmax 5.517e-12 ± 1.617e-13 mol/s, concentration(Flutamide) 2.5e-05 to 0.00075 M, Km(Flutamide) 0.000348 ± 2.75e-05 M
Homo sapiens: triacylglycerol lipase (EC 3.1.1.3), AADAC (P22760). Source: Human arylacetamide deacetylase is a principal enzyme in flutamide hydrolysis (PMID 19339378).
  - forward direction; tissue liver; rate law Michaelis-Menten; pH 7.4, 37 °C; Km(Flutamide) 0.000794 ± 8.3e-05 M, concentration(Flutamide) 2.5e-05 to 0.00075 M, concentration(unknown compound) 0.4 mg/ml, Vmax 1.833e-08 ± 0 mol s^-1 g^-1
  - forward direction; tissue liver; rate law Michaelis-Menten; recombinant; pH 7.4, 37 °C; Km(Flutamide) 0.000778 ± 0.000122 M, concentration(Flutamide) 2.5e-05 to 0.00075 M, concentration(unknown compound) 0.4 mg/ml, Vmax 1e-08 ± 1.667e-09 mol s^-1 g^-1
  - forward direction; tissue liver
Homo sapiens: triacylglycerol lipase (EC 3.1.1.3), AADAC (P22760). Source: Species Differences in Tissue Distribution and Enzyme Activities of Arylacetamide Deacetylase in Human, Rat, and Mouse (PMID 22207054).
  - forward direction; rate law Michaelis-Menten; recombinant; pH 7.4, 37 °C; concentration(unknown compound) 0.4 mg/ml, concentration(Flutamide) 2.5e-05 to 0.00075 M, Km(Flutamide) 0.0006 ± 0.0001 M
  - forward direction; tissue liver; rate law Michaelis-Menten; pH 7.4, 37 °C; Vmax/Km(Flutamide) 3e-05 ± 1.667e-06 l g^-1 s^-1, Vmax 3.167e-08 ± 1.667e-09 mol s^-1 g^-1, concentration(Flutamide) 2.5e-05 to 0.00075 M, Km(Flutamide) 0.0011 ± 0 M, concentration(unknown compound) 0.4 mg/ml
  - forward direction; tissue jejunum; rate law Substrate inhibition; pH 7.4, 37 °C; Ki(Flutamide) 1.4e-05 ± 5.6e-06 M, Vmax/Km(Flutamide) 0.000215 ± 5e-06 l g^-1 s^-1, concentration(unknown compound) 0.4 mg/ml, Vmax 3.167e-08 ± 1e-08 mol s^-1 g^-1, Km(Flutamide) 0.0002 ± 0.0001 M, concentration(Flutamide) 5e-06 to 0.00075 M
  - forward direction; tissue jejunum; rate law Michaelis-Menten; pH 7.4, 37 °C; Vmax 1.3e-07 ± 5e-08 mol s^-1 g^-1, concentration(Flutamide) 5e-06 to 0.00075 M, Km(Flutamide) 0.0047 ± 0.0021 M, concentration(unknown compound) 0.4 mg/ml
  - forward direction; tissue kidney; rate law Substrate inhibition; pH 7.4, 37 °C; Ki(Flutamide) 6e-07 ± 1e-07 M, concentration(Flutamide) 2.5e-05 to 0.00075 M, Vmax 6.333e-08 ± 3.333e-09 mol s^-1 g^-1, Vmax/Km(Flutamide) 2e-05 ± 0 l g^-1 s^-1, concentration(unknown compound) 0.4 mg/ml, Km(Flutamide) 0.0021 ± 0.0001 M
Homo sapiens: triacylglycerol lipase (EC 3.1.1.3), AADAC (P22760). Source: A novel polymorphic allele of human arylacetamide deacetylase leads to decreased enzyme activity (PMID 22415931).
  - forward direction; rate law Michaelis-Menten; recombinant; pH 7.4, 37 °C; Vmax 1.028e-11 ± 4.817e-13 mol/s, concentration(Flutamide) 2.5e-05 to 0.00075 M, Km(Flutamide) 0.000472 ± 1.59e-05 M
Mus musculus: triacylglycerol lipase (EC 3.1.1.3), Aadac (Q99PG0). Source: Species Differences in Tissue Distribution and Enzyme Activities of Arylacetamide Deacetylase in Human, Rat, and Mouse (PMID 22207054).
  - forward direction; rate law Michaelis-Menten; recombinant; pH 7.4, 37 °C; concentration(Flutamide) 2.5e-05 to 0.00075 M, Km(Flutamide) 0.0035 ± 0 M, concentration(unknown compound) 0.4 mg/ml
  - forward direction; tissue liver; rate law Michaelis-Menten; pH 7.4, 37 °C; Vmax 1.517e-07 ± 1e-08 mol s^-1 g^-1, Vmax/Km(Flutamide) 2e-05 ± 0 l g^-1 s^-1, concentration(Flutamide) 2.5e-05 to 0.00075 M, Km(Flutamide) 0.0073 ± 0.0006 M, concentration(unknown compound) 0.4 mg/ml
  - forward direction; tissue jejunum; rate law Michaelis-Menten; pH 7.4, 37 °C; concentration(Flutamide) 2.5e-05 to 0.00075 M, Vmax 1.667e-09 ± 0 mol s^-1 g^-1, Vmax/Km(Flutamide) 3.333e-06 ± 0 l g^-1 s^-1, concentration(unknown compound) 0.4 mg/ml, Km(Flutamide) 0.0005 ± 0 M
  - forward direction; tissue kidney; rate law Michaelis-Menten; pH 7.4, 37 °C; Vmax/Km(Flutamide) 1e-05 ± 0 l g^-1 s^-1, Km(Flutamide) 0.0008 ± 0.0001 M, concentration(Flutamide) 2.5e-05 to 0.00075 M, concentration(unknown compound) 0.4 mg/ml, Vmax 6.667e-09 ± 0 mol s^-1 g^-1
  - forward direction; tissue lung; rate law Hill Cooperativity; pH 7.4, 37 °C; S_half(Flutamide) 0.0004 ± 0 M, Vmax/Km(Flutamide) 0 ± 0 l g^-1 s^-1, Vmax 0 ± 0 mol s^-1 g^-1, concentration(Flutamide) 2.5e-05 to 0.00075 M, concentration(unknown compound) 0.4 mg/ml, Hill coefficient(Flutamide) 5.2 ± 1.2
Rattus norvegicus: triacylglycerol lipase (EC 3.1.1.3), Aadac (Q9QZH8). Source: Species Differences in Tissue Distribution and Enzyme Activities of Arylacetamide Deacetylase in Human, Rat, and Mouse (PMID 22207054).
  - forward direction; rate law Michaelis-Menten; recombinant; pH 7.4, 37 °C; concentration(unknown compound) 0.4 mg/ml, concentration(Flutamide) 2.5e-05 to 0.00075 M, Km(Flutamide) 0.0051 ± 0.0006 M
  - forward direction; tissue liver; rate law Hill Cooperativity; pH 7.4, 37 °C; S_half(Flutamide) 0.001 ± 0 M, Vmax 4.833e-08 ± 5e-09 mol s^-1 g^-1, Vmax/Km(Flutamide) 2.333e-05 ± 1.667e-06 l g^-1 s^-1, concentration(unknown compound) 0.4 mg/ml, concentration(Flutamide) 2.5e-05 to 0.00075 M, Hill coefficient(Flutamide) 1.8 ± 0.1
  - forward direction; tissue jejunum; rate law Hill Cooperativity; pH 7.4, 37 °C; Hill coefficient(Flutamide) 1.4 ± 0.1, Vmax/Km(Flutamide) 3.333e-06 ± 0 l g^-1 s^-1, Vmax 2.833e-08 ± 1.667e-09 mol s^-1 g^-1, concentration(Flutamide) 2.5e-05 to 0.00075 M, concentration(unknown compound) 0.4 mg/ml, S_half(Flutamide) 0.0042 ± 0.0002 M
  - forward direction; tissue kidney; rate law Hill Cooperativity; pH 7.4, 37 °C; concentration(Flutamide) 2.5e-05 to 0.00075 M, Vmax/Km(Flutamide) 3.333e-06 ± 0 l g^-1 s^-1, Vmax 4.5e-08 ± 3.333e-09 mol s^-1 g^-1, S_half(Flutamide) 0.0058 ± 0.0004 M, Hill coefficient(Flutamide) 1.5 ± 0, concentration(unknown compound) 0.4 mg/ml
  - forward direction; tissue lung; rate law Hill Cooperativity; pH 7.4, 37 °C; Hill coefficient(Flutamide) 2.1 ± 0.1, concentration(Flutamide) 2.5e-05 to 0.00075 M, S_half(Flutamide) 0.0007 ± 0 M, concentration(unknown compound) 0.4 mg/ml, Vmax/Km(Flutamide) 1.667e-06 ± 0 l g^-1 s^-1, Vmax 1.667e-09 ± 0 mol s^-1 g^-1

Reaction: H2O + Flutamide <-> Isobutanoate + 4-Nitro-3-trifluoromethyl-phenylamine (SABIO-RK)